MNXR97955: Transport of Estradiol

Reaction: 17beta-estradiol [side 1] = 17beta-estradiol [side 2]
Mass and charge balanced. Transport between compartments.
Compounds:
- 17beta-estradiol (MNXM733896; chebi:16469), C18H24O2, charge 0, SMILES C[C@]12CC[C@@H]3C4=CC=C(O)C=C4CC[C@H]3[C@@H]1CC[C@@H]2O

The same reaction in each source database:
- BiGG ESTRADIOLt (Transport of Estradiol): Estradiol c [cytosol] = Estradiol c [extracellular]
- BiGG ESTRADIOLtr (Estradiol intracellular transport): Estradiol c [cytosol] = Estradiol c [endoplasmic reticulum]
- BiGG EX_estradiol_e (Estradiol exchange): Estradiol c [model boundary] = Estradiol c [extracellular]
- VMH ESTRADIOLt: estradiol [extracellular] => estradiol [cytosol]
- VMH ESTRADIOLte: estradiol [cytosol] => estradiol [extracellular]
- VMH ESTRADIOLtepp: estradiol [cytosol] => estradiol [periplasm]
- VMH ESTRADIOLtex: estradiol [extracellular] => estradiol [periplasm]
- VMH ESTRADIOLtr: estradiol [endoplasmic reticulum] => estradiol [cytosol]
